Full Functional Sex Reversal Achieved Through Silencing of MroDmrt11E Gene in Macrobrachium rosenbergii: Production of All-Male Monosex Freshwater Prawn
Full Functional Sex Reversal Achieved Through Silencing of MroDmrt11E Gene in Macrobrachium rosenbergii: Production of All-Male Monosex Freshwater Prawn. Hai-Jing Xu, et al. Front Endocrinol (Lausanne). 2021;12:772498. PMC8970045, F3

The significant differentially expressed unigenes enriched KEGG pathway analysis by the comparative transcriptomic analysis of MroDmrt11E knockdown. Four kinds of categories with a higher percentage of upregulated and downregulated transcripts were primarily focused on the pathways of apoptosis and regulation of actin cytoskeleton (A), oocyte meiosis (B), and protein processing in endoplasmic reticulum (C), respectively. The primary upregulated transcripts (red color) and the downregulated transcripts (green color) were briefly profiled in the various signaling pathways.

Text mining of the figure suggests these Homo sapiens genes: TSC1, TSC2, RHEB, CDC20, MTOR, OS9, 100187907, SEL1L, SVIP, UFD1, RBX1, CUL1, SKP1
